Pathway: IMP biosynthesis via de novo pathway
Organism: Burkholderia mallei (strain NCTC 10229)

Class: Purine metabolism

Sub-pathway: 5-formamido-1-(5-phospho-D-ribosyl)imidazole-4-carboxamide from 5-amino-1-(5-phospho-D-ribosyl)imidazole-4-carboxamide (10-formyl THF route)
Step 1 of 1: Bifunctional purine biosynthesis protein PurH, gene purH (BMA10229_A1131), UniProt A2S597, EC 2.1.2.3, 3.5.4.10
  (6R)-10-formyltetrahydrofolate + 5-amino-1-(5-phospho-beta-D-ribosyl)imidazole-4-carboxamide = 5-formamido-1-(5-phospho-D-ribosyl)imidazole-4-carboxamide + (6S)-5,6,7,8-tetrahydrofolate [RHEA:22192]
  IMP + H2O = 5-formamido-1-(5-phospho-D-ribosyl)imidazole-4-carboxamide [RHEA:18445]
  Evidence for the pathway: by sequence model

Sub-pathway: IMP from 5-formamido-1-(5-phospho-D-ribosyl)imidazole-4-carboxamide
Step 1 of 1: Bifunctional purine biosynthesis protein PurH, gene purH (BMA10229_A1131), UniProt A2S597, EC 2.1.2.3, 3.5.4.10
  (6R)-10-formyltetrahydrofolate + 5-amino-1-(5-phospho-beta-D-ribosyl)imidazole-4-carboxamide = 5-formamido-1-(5-phospho-D-ribosyl)imidazole-4-carboxamide + (6S)-5,6,7,8-tetrahydrofolate [RHEA:22192]
  IMP + H2O = 5-formamido-1-(5-phospho-D-ribosyl)imidazole-4-carboxamide [RHEA:18445]
  Evidence for the pathway: by sequence model

Sub-pathway: N(2)-formyl-N(1)-(5-phospho-D-ribosyl)glycinamide from N(1)-(5-phospho-D-ribosyl)glycinamide (formate route)
Step 1 of 1: Formate-dependent phosphoribosylglycinamide formyltransferase, gene purT (BMA10229_A0832), UniProt A2S4F3, EC 6.3.1.21
  N(1)-(5-phospho-beta-D-ribosyl)glycinamide + formate + ATP => N(2)-formyl-N(1)-(5-phospho-beta-D-ribosyl)glycinamide + ADP + phosphate + H(+) [RHEA:24829]
  Function: Involved in the de novo purine biosynthesis. Catalyzes the transfer of formate to 5-phospho-ribosyl-glycinamide (GAR), producing 5-phospho-ribosyl-N-formylglycinamide (FGAR). Formate is provided by PurU via hydrolysis of 10-formyl-tetrahydrofolate.
  Evidence for the pathway: by sequence model

Sub-pathway: 5-amino-1-(5-phospho-D-ribosyl)imidazole from N(2)-formyl-N(1)-(5-phospho-D-ribosyl)glycinamide
Step 2 of 2: Phosphoribosylformylglycinamidine cyclo-ligase, gene purM (BMA10229_A1088), UniProt A2S554, EC 6.3.3.1
  2-formamido-N(1)-(5-O-phospho-beta-D-ribosyl)acetamidine + ATP = 5-amino-1-(5-phospho-beta-D-ribosyl)imidazole + ADP + phosphate + H(+) [RHEA:23032]
  Location: Cytoplasm
  Evidence for the pathway: by sequence model
